prkcq (ZFIN:ZDB-GENE-041210-195)
GO-CAM causal activity model. Organism: Danio rerio.

Other statements:
- prkcq (located in immunological synapse) [PMID 30408601]